Basement membrane-specific heparan sulfate proteoglycan core protein (gene HSPG2, UniProt P98160, HMDBP01713, locus 1p36.1-p34); also called Endorepellin, HSPG, LG3 peptide, PLC, Perlecan

Organism: Homo sapiens
Location: Secreted; extracellular space; extracellular matrix; basement membrane
General function: Involved in cell adhesion
Specific function: The LG3 peptide has anti-angiogenic properties that require binding of calcium ions for full activity
Domains: I-set (PF07679), Laminin_G_1 (PF00054), EGF (PF00008), Laminin_B (PF00052), Laminin_EGF (PF00053), Laminin_G_2 (PF02210), Ldl_recept_a (PF00057)

Associated metabolites:
Calcium; Heparan sulfate

Gene Ontology:
Component: extracellular region part; extracellular matrix
Process: cellular process; cell adhesion

References:
PMID 19159218, PMID 16710414, PMID 16335952, PMID 12754519, PMID 1730768, PMID 1569102, PMID 11101850, PMID 1679749, PMID 1685141, PMID 8234307, PMID 2687294, PMID 15591058, PMID 12435733, PMID 11148217, PMID 11279527, PMID 11956183, PMID 12604605, PMID 17105986, PMID 18024432, PMID 19789387